Reaction: Fatty-Acids + 3-HYDROXYACYL-GROUP-OF-BACTERIAL-TOXIN = 3-ACYLOXYACYL-GROUP-OF-BACTERIAL-TOXIN + H2O
Not balanced or not checked.
Compounds:
- Fatty-Acids (MNXM728578; seedM:cpd27058), CHO2*, charge 0, SMILES [*]C(=O)O[H]
- 3-HYDROXYACYL-GROUP-OF-BACTERIAL-TOXIN (MNXM738800; seedM:cpd22016), C6H10O2*2, charge 0, SMILES [*]CCC[C@@H](O)CC([*])=O
- 3-ACYLOXYACYL-GROUP-OF-BACTERIAL-TOXIN (MNXM738790; seedM:cpd21994), C10H15O3*3, charge 0, SMILES [*]CCCC(=O)O[C@H](CCC[*])CC([*])=O
- H2O (WATER; mnx:WATER), H2O, charge 0, SMILES [H]O[H]

The same reaction in each source database:
- ModelSEED: H2O + 3-ACYLOXYACYL-GROUP-OF-BACTERIAL-TOXIN = H+ + 3-HYDROXYACYL-GROUP-OF-BACTERIAL-TOXIN + Fatty-Acids

Names: acyloxyacyl hydrolase
EC numbers: 3.1.1.77 (acyloxyacyl hydrolase)
Source identifiers: ModelSEED rxn40930
MetaNetX MNXR183747
